Pathway figure: Gene expression changes in response to zebularine therapy in vivo
Paper: An integrated genomic and pharmacoepigenomic approach predicts therapeutic response of zebularine in human liver cancer. Jesper B. Andersen, et al. Sci Transl Med. ;2(54):54ra77-54ra77. PMC3077922, F3
Candidate Homo sapiens genes, from OCR of the figure and alias matching: TMEM126A, SIN3B, LSM3, XRN2, LSM1, CTNNA1, TYMS, CAST, FANCI, UXT, TOP1, NCBP1, HNRNPH1, ANXA4, CAPN2, MYC, RPL29, RPN2, PCGF2, TRIP12, PHLDA1, SRPK2, IMPACT, CEPT1, PHB2, MGST3, MYOC, PTMA

Caption: Gene expression changes in response to zebularine therapy in vivo. (A) Hierarchical cluster analysis of liver tumors derived from the zebularine sensitive Huh7luc+-xenografts identifies a list of 484 differentially expressed genes by Bootstrap-t (P≤.01, 5,000 repetitions). Control tumors, raloxifene alone (n=6), and the treatment group zebularine and raloxifene (n=7). (B, C) Ingenuity Pathway Analysis shows zebularine and raloxifene treatment caused a preferential deregulation of genes controlled by the oncogene MYC (B) and up-regulation of initiator caspases (e.g. CASP2 and CASP9) (C).
